EC 2.1.1.310: 25S rRNA (cytosine2870-C5)-methyltransferase (BRENDA)
Reaction: S-adenosyl-L-methionine + cytosine2870 in 25S rRNA = S-adenosyl-L-homocysteine + 5-methylcytosine2870 in 25S rRNA
Class: Transferases > Transferring one-carbon groups > Methyltransferases
Synonyms: m5C-methyltranferase, NOP2, NSUN1/Nol1, p120, proliferation-associated nucleolar antigen, protein p120, RNA:m5C-MTase

Sharma, S.; Yang, J.; Watzinger, P.; Koetter, P.; Entian, K.D. Yeast Nop2 and Rcm1 methylate C2870 and C2278 of the 25S rRNA, respectively (2013), Nucleic Acids Res., 41, 9062-9076.
Organisms: Saccharomyces cerevisiae, Saccharomyces cerevisiae ATCC 204508
Protein: NOP2 (P40991) [Saccharomyces cerevisiae, Saccharomyces cerevisiae ATCC 204508]
Natural substrates and products: S-adenosyl-L-methionine + cytosine2870 in 25S rRNA -> S-adenosyl-L-homocysteine + 5-methylcytosine2870 in 25S rRNA (the enzyme is responsible for the methylation at cytosine2870 of the 25S ribosomal RNA) [Saccharomyces cerevisiae, Saccharomyces cerevisiae ATCC 204508]
Substrates and products: S-adenosyl-L-methionine + cytosine2870 in 25S rRNA -> S-adenosyl-L-homocysteine + 5-methylcytosine2870 in 25S rRNA (the enzyme is specific for cytosine2870 of the 25S ribosomal RNA) [Saccharomyces cerevisiae, Saccharomyces cerevisiae ATCC 204508]
Function: malfunction (the loss of m5C2870 affects ribosome synthesis and processing) [Saccharomyces cerevisiae]
Variants: C478A (the polysome profile from the mutant reveals defect in 60S biogenesis and significant reduction in polysome fractions compared with isogenic wild type) [Saccharomyces cerevisiae]
Names used: NOP2 [Saccharomyces cerevisiae]

Bourgeois, G.; Ney, M.; Gaspar, I.; Aigueperse, C.; Schaefer, M.; Kellner, S.; Helm, M.; Motorin, Y. Eukaryotic rRNA modification by yeast 5-methylcytosine-methyltransferases and human proliferation-associated antigen p120 (2015), PLoS ONE, 10, e0133321.
Organisms: Homo sapiens, Saccharomyces cerevisiae, Saccharomyces cerevisiae BY4742
Reaction and mechanism: S-adenosyl-L-methionine + cytosine2870 in 25S rRNA = S-adenosyl-L-homocysteine + 5-methylcytosine2870 in 25S rRNA (one of the catalytic cysteines in the m5C-MTase active site is required for initial attack to target cytosine, while the second serves for recycling function during the product release) [Saccharomyces cerevisiae]
Natural substrates and products: no evidence of m5C residues in yeast 18S rRNA [Saccharomyces cerevisiae, Saccharomyces cerevisiae BY4742]; protein p120 displays an RNA:m5C-MTase activity, which restores m5C formation at position 2870 in domain V of 25S rRNA in a nop2DELTA yeast strain, functional complementation of Nop2-deficient yeasts by human protein p120 [Homo sapiens]; S-adenosyl-L-methionine + cytosine2870 in 25S rRNA -> S-adenosyl-L-homocysteine + 5-methylcytosine2870 in 25S rRNA [Homo sapiens]; S-adenosyl-L-methionine + cytosine2870 in 25S rRNA -> S-adenosyl-L-homocysteine + 5-methylcytosine2870 in 25S rRNA (yeast proteins Nop2p and Rcm1p catalyze the formation of m5C in domains V and IV, respectively) [Saccharomyces cerevisiae, Saccharomyces cerevisiae BY4742]
Substrates and products: S-adenosyl-L-methionine + cytosine2870 in 25S rRNA -> S-adenosyl-L-homocysteine + 5-methylcytosine2870 in 25S rRNA [Saccharomyces cerevisiae, Saccharomyces cerevisiae BY4742]
Cofactors: S-adenosyl-L-methionine [Homo sapiens, Saccharomyces cerevisiae]
Function: evolution (the enzyme is a member of a protein family called Nop2/NSUN/NOL1. Nop2 belongs to the large family of pre-ribosomal proteins) [Saccharomyces cerevisiae]; evolution (the enzyme is a member of a protein family called Nop2/NSUN/NOL1. The human genome contains at least 9 genes encoding putative RNA:m5C-MTases which share sequence similarities with yeast Nop2/Trm4/Rcm1) [Homo sapiens]; malfunction (strains expressing Nop2DELTA(1-220) are viable, but exhibit a significant growth defect) [Saccharomyces cerevisiae]; metabolism (Nop2 and Rcm1 catalyze m5C formation in large subunit yeast rRNA, Nop2 forms 25S rRNA m5C2870, while Rcm1 forms 25S rRNA m5C2278) [Saccharomyces cerevisiae]; importance of different sequence and structural domains of Nop2 and p120 for yeast growth and m5C-MTase activity, importance of Nop2 N-terminal domain for correct protein localization and its cellular function, overview [Saccharomyces cerevisiae]; physiological function (nucleolar protein Nop2 is required for production of 25S rRNA and, consequently, during the biogenesis of 60S ribosomal subunits. Nop2 forms 25S rRNA m5C2870. the enzyme possesses two related functions in pre-rRNA processing: as an essential factor for cleavages and m5C:RNA:modification. The presence of Nop2, rather than the m5C modification in rRNA itself, is required for pre-rRNA processing) [Saccharomyces cerevisiae]; physiological function (p120 forms 28S rRNA m5C4447. It is required for the G1/S transition) [Homo sapiens]
Localisation: nucleolus (the N-terminal domain of the enzyme is important for its nucleolar localization) [Saccharomyces cerevisiae]; nucleus [Saccharomyces cerevisiae]
Source tissue: whereas protein p120 is almost undetectable in normal tissues, it is overexpressed in virtually all types of cancer cells. The enzyme concentration varies during the cell cycle, reaching its maximum value in the G2 phase [Homo sapiens]
Variants: functional complementation of Nop2-deficient yeasts by human protein p120, the N-terminal domain of Nop2 is essential for efficient complementation by p120 in yeast. Generation of GFP-tagged chimeric protein formed by Nop2 and human p120 fragments. The HYB protein, which is composed of N-terminal Nop2 and C-terminal p120 domains, efficiently localizes within the nucleolus, demonstrating that all necessary cell sorting signals are indeed located in the Nop2 N-terminal domain. The yeast strain expressing N-terminal domain-truncated Nop2 is not viable, indicating that localization of Nop2 is important for its function. A double mutant of Nop2 protein with two mutated cysteines that are expected to be involved in catalysis, namely Cys424 and Cys478, shows no phenotype [Saccharomyces cerevisiae]; generation of GFP-tagged chimeric protein formed by yeast Nop2 and p120 fragments. The HYB protein, which is composed of N-terminal Nop2 and C-terminal p120 domains, efficiently localizes within the nucleolus, demonstrating that all necessary cell sorting signals are indeed located in the Nop2 N-terminal domain [Homo sapiens]
Subunits: enzyme protein domain structure, overview [Homo sapiens, Saccharomyces cerevisiae]
Cloning: cloning from genomic DNA, expression in a Saccharomyces cerevisiae Nop2 enzyme mutant and partial complementation. Full-length human p120 when expressed in Saccharomyces cerevisiae strongly accumulates in the nucleolus [Homo sapiens]; cloning from genomic DNA, recombinant expression of His-tagged full-length Nop2 and Nop2(1-220) N-terminal domain in Escherichia coli strain BL21(DE3) CodonPlus [Saccharomyces cerevisiae]
Purification: recombinant His-tagged full-length Nop2 and Nop2(1-220) N-terminal domain from Escherichia coli strain BL21(DE3) CodonPlus by polyethyleneimine precipitation, anion exchange and nickel affinity chromatography, followed by dialysis [Saccharomyces cerevisiae]
Application: diagnostics (whereas protein p120 is almost undetectable in normal tissues, it is overexpressed in virtually all types of cancer cells and is therefore considered to be a predictive cancer marker) [Homo sapiens]
Names used: m5C-methyltransferase [Homo sapiens, Saccharomyces cerevisiae]; NOP2 [Saccharomyces cerevisiae]; NSUN1/Nol1 [Homo sapiens]; p120 [Homo sapiens]; proliferation-associated nucleolar antigen [Homo sapiens]; protein p120 [Homo sapiens]; RNA:m5C-MTase [Homo sapiens, Saccharomyces cerevisiae]